Data on one enzyme class from the literature (BRENDA) (part 1 of 2)

Reaction and mechanism:
- UDP-N-acetyl-alpha-D-muramate + NADP+ = UDP-N-acetyl-3-O-(1-carboxyvinyl)-alpha-D-glucosamine + NADPH + H+ (ping pong mechanism, contains FAD); Streptococcus pneumoniae [Sylvester 2001]
- UDP-N-acetyl-alpha-D-muramate + NADP+ = UDP-N-acetyl-3-O-(1-carboxyvinyl)-alpha-D-glucosamine + NADPH + H+ (reaction mechanism, detailed scheme of the second half); Staphylococcus aureus [Nishida 2006]
- UDP-N-acetyl-alpha-D-muramate + NADP+ = UDP-N-acetyl-3-O-(1-carboxyvinyl)-alpha-D-glucosamine + NADPH + H+ (the nicotinamide ring of NADP+ stacks against the si face of the isoalloxazine ring of FAD, suggesting an unusual mode of hydride transfer to flavin. Both substrates share the binding site located between two lobes of the substrate-binding domain III, consistent with a ping pong mechanism with sequential substrate binding, structural analysis of the first half-reaction, overview); Pseudomonas aeruginosa [Chen 2013]

Natural substrates and products:
- enzyme catalyzes one of the cytoplasmic steps of E. coli peptidoglycan synthesis; Escherichia coli [Mengin-Lecreulx 1985, Mengin-Lecreulx 1983]
- UDP-N-acetyl-3-O-(1-carboxyvinyl)-alpha-D-glucosamine + NADPH + H+ -> UDP-N-acetyl-alpha-D-muramate + NADP+; Pseudomonas aeruginosa [Chen 2013]
- UDP-N-acetyl-3-O-(1-carboxyvinyl)-alpha-D-glucosamine + NADPH + H+ -> UDP-N-acetyl-alpha-D-muramate + NADP+ (the enzyme MurB catalyzes the reduction of the enolpyruvyl moiety of UDP-GlcNAc-enolpyruvate to lactyl ether to produce UDP-N-acetylmuramic acid); Verrucomicrobium spinosum [Naqvi 2016]
- UDP-N-acetyl-3-O-(1-carboxyvinyl)-D-glucosamine + NADPH -> UDP-N-acetyl-3-D-muramate + NADP+; Escherichia coli, Staphylococcus epidermidis, Enterobacter cloacae, Enterobacter cloacae NRC 492, Streptococcus pneumoniae, Streptococcus pneumoniae 100993 [Anwar 1979, Wickus 1973, Mengin-Lecreulx 1983, Taku 1970, Taku 1973, Dhalla 1995, Benson 1993, Benson 1997a, Sylvester 2001]
- UDP-N-acetyl-3-O-(1-carboxyvinyl)-D-glucosamine + NADPH -> UDP-N-acetyl-3-D-muramate + NADP+ (essential for cell growth, functions in bacterial peptidoglycan biosynthesis); Staphylococcus aureus [Matsuo 2003]
- UDP-N-acetyl-3-O-(1-carboxyvinyl)-D-glucosamine + NADPH <=> UDP-N-acetylmuramate + NADP+; Thermus caldophilus [Kim 2007]
- UDP-N-acetylenolpyruvylglucosamine + NADPH -> UDP-N-acetylmuramic acid + NADP+; Staphylococcus aureus, Escherichia coli, Enterococcus faecalis, Streptococcus pneumoniae, Candida albicans, Staphylococcus aureus GC 1131, Escherichia coli GC 4560 imp, Streptococcus pneumoniae GC 1894, Enterococcus faecalis GC 2242 [Nishida 2006, Gilbert 2006]
- UDP-N-acetylenolpyruvylglucosamine + NADPH -> UDP-N-acetylmuramic acid + NADP+ (biosynthetic MurB pathway, overview); Staphylococcus aureus [Harris 2001]

Substrates and products:
- UDP-N-acetyl-3-O-(1-carboxyvinyl)-alpha-D-glucosamine + NADPH + H+ -> UDP-N-acetyl-alpha-D-muramate + NADP+; Verrucomicrobium spinosum, Verrucomicrobium spinosum DSM 4136 [Naqvi 2016]
- UDP-N-acetyl-3-O-(1-carboxyvinyl)-alpha-D-glucosamine + NADPH + H+ -> UDP-N-acetyl-alpha-D-muramate + NADP+ (structural analysis of the first half-reaction, hydride transfer from NADPH to FAD using the crystal structure of the enzyme in ternary complex with FAD and NADP+, overview. Enzyme MurB is a type I UNAGEP reductase); Pseudomonas aeruginosa [Chen 2013]
- UDP-N-acetyl-3-O-(1-carboxyvinyl)-D-glucosamine + NADPH -> UDP-N-acetyl-3-D-muramate + NADP+; Staphylococcus aureus [Matsuo 2003]
- UDP-N-acetyl-3-O-(1-carboxyvinyl)-D-glucosamine + NADPH <=> UDP-N-acetylmuramate + NADP+ (i.e. enolpyruvyl-UDP-N-acetylglucosamine); Thermus caldophilus [Kim 2007]
- UDP-N-acetylenolpyruvylglucosamine + NADPH + H+ -> UDP-N-acetylmuramate + NADP+; Mycobacterium tuberculosis, Mycobacterium tuberculosis H37Rv, Escherichia coli [Gautam 2010, Shapiro 2012, Kumar 2011]
- UDP-N-acetylenolpyruvylglucosamine + NADPH -> UDP-N-acetylmuramic acid + NADP+; Staphylococcus aureus [Harris 2001]
- UDP-N-acetylenolpyruvylglucosamine + NADPH -> UDP-N-acetylmuramic acid + NADP+ (complex of MurB and substrate forms strong hydrogen bond with Arg176, Ser257 and Glu361. The secondary structure of MurB consists of 13 helices, 6 beta sheets, 6 beta hairpins, 5 beta bluges, 19 stands, 52 beta turns and 4 inverse gamma turns); Mycobacterium tuberculosis [Babajan 2009]
- UDP-N-acetylenolpyruvylglucosamine + NADPH -> UDP-N-acetylmuramic acid + NADP+ (residues Arg213, Arg176, His259, Asn71, Tyr175, Ser226, and Glu296 are involved in catalysis); Staphylococcus aureus [Nishida 2006]

Cofactors:
- 3'-NADPH, alpha-NADPH are substrates; Escherichia coli, Streptococcus pneumoniae [Anwar 1979, Sylvester 2001]
- NADH not substrate; Escherichia coli, Streptococcus pneumoniae [Dhalla 1995, Sylvester 2001]
- absorption spectra not consistent with flavoprotein; Escherichia coli [Anwar 1979]
- no effect with FMN; Staphylococcus epidermidis, Enterobacter cloacae [Wickus 1973, Taku 1970]
- thio-NADH, nicotinamide hyopxanthine dinucleotide in reduced form not substrates; Streptococcus pneumoniae [Sylvester 2001]
- thio-NADPH not substrate; Escherichia coli [Dhalla 1995]
- FAD; Mycobacterium tuberculosis, Escherichia coli [Babajan 2009, Gautam 2010, Shapiro 2012, Kumar 2011]
- FAD (1 mol FAD per mol enzyme bound); Escherichia coli [Dhalla 1995]
- FAD (absorbance spectrum is characteristic of flavoproteins); Streptococcus pneumoniae [Sylvester 2001]
- FAD (binding structure, overview); Thermus caldophilus, Pseudomonas aeruginosa [Kim 2007, Chen 2013]
- FAD (bound); Staphylococcus aureus [Nishida 2006]
- FAD (bound to protein); Staphylococcus aureus [Matsuo 2003]
- FAD (greatly stimulated by FAD in presence of K+); Staphylococcus epidermidis [Wickus 1973]
- FAD (prosthetic group: FAD, Na2S2O4, NaBH4 and to a lesser extent NADH can replace NADPH); Enterobacter cloacae [Taku 1970]
- FAD (tightly bound flavin cofactor FAD); Escherichia coli [Benson 1993]
- NADH (reductase activity with NADH is only 5% of that with NADPH); Enterobacter cloacae [Taku 1970]
- NADP+; Thermus caldophilus [Kim 2007]
- NADPH; Escherichia coli, Staphylococcus epidermidis, Enterobacter cloacae, Streptococcus pneumoniae, Staphylococcus aureus, Enterococcus faecalis, Candida albicans, Thermus caldophilus, Mycobacterium tuberculosis, Verrucomicrobium spinosum [Anwar 1979, Wickus 1973, Taku 1970, Taku 1973, Dhalla 1995, Benson 1993, Benson 1997a, Sylvester 2001, Harris 2001, Matsuo 2003, Gilbert 2006, Kim 2007, Kumar 2011, Naqvi 2016]
- NADPH (binding structure, overview. Hydride transfer occurs via the isoalloxazine si face); Pseudomonas aeruginosa [Chen 2013]
- NADPH (dependent on); Staphylococcus aureus [Nishida 2006]
- nicotinamide hypoxanthine dinucleotide phosphate (reduced form, active substrate); Streptococcus pneumoniae [Sylvester 2001]

Metals and ions:
- divalent cations have no activating effect; Escherichia coli, Streptococcus pneumoniae [Dhalla 1995, Sylvester 2001]
- no activation with Li+; Streptococcus pneumoniae [Sylvester 2001]
- no activation with Li+ and Na+; Staphylococcus epidermidis [Wickus 1973]
- not influenced by Mg2+; Mycobacterium tuberculosis [Gautam 2010]
- Cs+; Streptococcus pneumoniae [Sylvester 2001]
- Cs+ (at saturating cation concentration maximal enzyme activity: 2 units/mg); Escherichia coli [Dhalla 1995]
- K+; Escherichia coli [Anwar 1979]
- K+ (K+ activates at 3 mM); Escherichia coli [Shapiro 2012]
- K+ (K+ causes greatest activation); Streptococcus pneumoniae [Sylvester 2001]
- K+ (PaMurB crystal structure contains a potassium ion in the active site. The potassium ion displays a pentagonal bipyramidal coordination geometry with two main chain oxygen atoms (Ala237, Ser239), one side chain carboxyl oxygen atom from Glu-335, one side chain oxygen atom of Asn-57 and the O7n oxygen atom of the nicotinamide ring as ligands. The potassium ion activates MurB by facilitating substrate orientation and binding); Pseudomonas aeruginosa [Chen 2013]
- K+ (at saturating cation concentration maximal enzyme activity: 50 units/mg); Escherichia coli [Dhalla 1995]
- K+ (effect on pH optimum and Km); Enterobacter cloacae [Taku 1973]
- K+ (good activator); Staphylococcus epidermidis [Wickus 1973]
- K+ (one K+ binding site per catalytic center); Enterobacter cloacae [Taku 1973]
- K+ (required for activation); Mycobacterium tuberculosis [Gautam 2010]
- K+ (stimulation by FAD in presence of K+); Staphylococcus epidermidis [Wickus 1973]
- K+ (without monovalent cations, only minimium enzyme activity); Escherichia coli, Streptococcus pneumoniae [Dhalla 1995, Sylvester 2001]
- Li+; Enterobacter cloacae [Taku 1973]
- Na+; Enterobacter cloacae, Streptococcus pneumoniae [Taku 1973, Sylvester 2001]
- Na+ (at saturating cation concentration maximal enzyme activity: 5 units/mg); Escherichia coli [Dhalla 1995]
- NH4+; Escherichia coli, Enterobacter cloacae, Streptococcus pneumoniae [Anwar 1979, Taku 1973, Sylvester 2001]
- NH4+ (at saturating cation concentration maximal enzyme activity: 35 units/mg); Escherichia coli [Dhalla 1995]
- NH4+ (good activator); Staphylococcus epidermidis [Wickus 1973]
- Rb+; Staphylococcus epidermidis, Enterobacter cloacae, Streptococcus pneumoniae [Wickus 1973, Taku 1973, Sylvester 2001]
- Rb+ (at saturating cation concentration maximal enzyme activity: 33 units/mg); Escherichia coli [Dhalla 1995]
- Tl+ (affinity about 8 times greater than K+, activation in decreasing order: Tl+, K+, NH4+, Rb+, Li+, Na+); Enterobacter cloacae [Taku 1973]

Activators (+):
- FAD (11-25% stimulation); Enterobacter cloacae [Taku 1970]
- FAD (in presence of K+); Staphylococcus epidermidis [Wickus 1973]

Inhibitors (-):
- maximal inhibition concentration, i.e. MIC, values, overview; Candida albicans, Enterococcus faecalis, Escherichia coli, Staphylococcus aureus, Streptococcus pneumoniae [Gilbert 2006]
- not influenced by DMSO; Escherichia coli [Shapiro 2012]
- (4S)-1,2-bis(4-chlorophenyl)-5-[2-(2,4-difluorophenyl)-2-oxoethoxy]-4-methylpyrazolidin-3-one; Mycobacterium tuberculosis [Kumar 2011]
- 1,2-bis(3,4-dichlorophenyl)-5-hydroxy-3-oxo-2,3-dihydro-1H-pyrazole-4-carboxylic acid (3,4-dichlorophenyl)amide; Candida albicans, Enterococcus faecalis, Escherichia coli, Staphylococcus aureus, Streptococcus pneumoniae [Gilbert 2006]
- 1,2-bis(3,4-dichlorophenyl)-5-hydroxy-3-oxo-2,3-dihydro-1H-pyrazole-4-carboxylic acid 4-tolylamide; Candida albicans, Enterococcus faecalis, Escherichia coli, Staphylococcus aureus, Streptococcus pneumoniae [Gilbert 2006]
- 1,2-bis(3,4-dichlorophenyl)pyrazolidine-3,5-dione; Candida albicans, Enterococcus faecalis, Escherichia coli, Staphylococcus aureus, Streptococcus pneumoniae [Gilbert 2006]
- 1,2-bis(3-chlorophenyl)-3,5-dioxopyrazolidine-4-carboxylic acid (4-chlorophenyl)amide; Candida albicans, Enterococcus faecalis, Escherichia coli, Staphylococcus aureus, Streptococcus pneumoniae [Gilbert 2006]
- 1,2-bis(3-chlorophenyl)-5-hydroxy-3-oxo-2,3-dihydro-1H-pyrazole-4-carboxylic acid (4-trifluoromethylphenyl)amide; Candida albicans, Enterococcus faecalis, Escherichia coli, Staphylococcus aureus, Streptococcus pneumoniae [Gilbert 2006]
- 1,2-bis(3-chlorophenyl)pyrazolidine-3,5-dione; Candida albicans, Enterococcus faecalis, Escherichia coli, Staphylococcus aureus, Streptococcus pneumoniae [Gilbert 2006]
- 1,2-bis(4-chlorophenyl)-3,5-dioxo-N-phenylpyrazolidine-4-carboxamide; Candida albicans, Enterococcus faecalis, Escherichia coli, Staphylococcus aureus, Streptococcus pneumoniae [Gilbert 2006]
- 1,2-bis(4-chlorophenyl)-4,4-bis(6-phenylhexyl)pyrazolidine-3,5-dione; Mycobacterium tuberculosis [Kumar 2011]
- 1,2-bis(4-chlorophenyl)-4,4-bis[2-(2,4-difluorophenyl)-2-oxoethyl]pyrazolidine-3,5-dione; Mycobacterium tuberculosis [Kumar 2011]
- 1,2-bis(4-chlorophenyl)-4-(2,4-dichlorobenzyl)pyrazolidine-3,5-dione; Mycobacterium tuberculosis [Kumar 2011]
- 1,2-bis(4-chlorophenyl)-4-(2-ethylbutyl)pyrazolidine-3,5-dione; Mycobacterium tuberculosis [Kumar 2011]
- 1,2-bis(4-chlorophenyl)-4-(2-phenylethyl)pyrazolidine-3,5-dione; Mycobacterium tuberculosis [Kumar 2011]
- 1,2-bis(4-chlorophenyl)-4-(3,4-dichlorobenzoyl)-5-hydroxy-1,2-dihydropyrazol-3-one; Candida albicans, Enterococcus faecalis, Escherichia coli, Staphylococcus aureus, Streptococcus pneumoniae [Gilbert 2006]
- 1,2-bis(4-chlorophenyl)-4-(3-methoxybenzyl)pyrazolidine-3,5-dione; Mycobacterium tuberculosis [Kumar 2011]
- 1,2-bis(4-chlorophenyl)-4-(3-oxo-3-phenylpropyl)pyrazolidine-3,5-dione; Mycobacterium tuberculosis [Kumar 2011]
- 1,2-bis(4-chlorophenyl)-4-(3-phenylpropyl)pyrazolidine-3,5-dione; Mycobacterium tuberculosis [Kumar 2011]
- 1,2-bis(4-chlorophenyl)-4-(4-oxo-4-phenylbutyl)pyrazolidine-3,5-dione; Mycobacterium tuberculosis [Kumar 2011]
- 1,2-bis(4-chlorophenyl)-4-(4-phenylbutyl)pyrazolidine-3,5-dione; Mycobacterium tuberculosis [Kumar 2011]
- 1,2-bis(4-chlorophenyl)-4-(5-phenylpentyl)pyrazolidine-3,5-dione; Mycobacterium tuberculosis [Kumar 2011]
- 1,2-bis(4-chlorophenyl)-4-(6-phenylhexyl)pyrazolidine-3,5-dione; Mycobacterium tuberculosis [Kumar 2011]
- 1,2-bis(4-chlorophenyl)-4-[2-(2,4-difluorophenyl)-2-oxoethyl]-4-methylpyrazolidine-3,5-dione; Mycobacterium tuberculosis [Kumar 2011]
- 1,2-bis(4-chlorophenyl)-4-[2-(4-fluorophenyl)-2-oxoethyl]pyrazolidine-3,5-dione; Mycobacterium tuberculosis [Kumar 2011]
- 1,2-bis(4-chlorophenyl)-4-[2-(diethylamino)ethyl]pyrazolidine-3,5-dione; Mycobacterium tuberculosis [Kumar 2011]
- 1,2-bis(4-chlorophenyl)-4-[3-(trifluoromethyl)benzyl]pyrazolidine-3,5-dione; Mycobacterium tuberculosis [Kumar 2011]
- 1,2-bis(4-chlorophenyl)-4-cyclohexanecarbonyl-5-hydroxy-1,2-dihydropyrazol-3-one; Candida albicans, Enterococcus faecalis, Escherichia coli, Staphylococcus aureus, Streptococcus pneumoniae [Gilbert 2006]
- 1,2-bis(4-chlorophenyl)-4-heptylpyrazolidine-3,5-dione; Mycobacterium tuberculosis [Kumar 2011]
- 1,2-bis(4-chlorophenyl)-5-hydroxy-3-oxo-2,3-dihydro-1H-pyrazole-4-carboxylic acid (1-naphthalen-2-ylethyl)amide; Candida albicans, Enterococcus faecalis, Escherichia coli, Staphylococcus aureus, Streptococcus pneumoniae [Gilbert 2006]
- 1,2-bis(4-chlorophenyl)-5-hydroxy-3-oxo-2,3-dihydro-1H-pyrazole-4-carboxylic acid (2-chlorophenyl)amide; Candida albicans, Enterococcus faecalis, Escherichia coli, Staphylococcus aureus, Streptococcus pneumoniae [Gilbert 2006]
- 1,2-bis(4-chlorophenyl)-5-hydroxy-3-oxo-2,3-dihydro-1H-pyrazole-4-carboxylic acid (3-chlorophenyl)amide; Candida albicans, Enterococcus faecalis, Escherichia coli, Staphylococcus aureus, Streptococcus pneumoniae [Gilbert 2006]
- 1,2-bis(4-chlorophenyl)-5-hydroxy-3-oxo-2,3-dihydro-1H-pyrazole-4-carboxylic acid (3-trifluoromethylphenyl)amide; Candida albicans, Enterococcus faecalis, Escherichia coli, Staphylococcus aureus, Streptococcus pneumoniae [Gilbert 2006]
- 1,2-bis(4-chlorophenyl)-5-hydroxy-3-oxo-2,3-dihydro-1H-pyrazole-4-carboxylic acid (4-chlorophenyl)amide; Candida albicans, Enterococcus faecalis, Escherichia coli, Staphylococcus aureus, Streptococcus pneumoniae [Gilbert 2006]
- 1,2-bis(4-chlorophenyl)-5-hydroxy-3-oxo-2,3-dihydro-1H-pyrazole-4-carboxylic acid (4-cyanophenyl)amide; Candida albicans, Enterococcus faecalis, Escherichia coli, Staphylococcus aureus, Streptococcus pneumoniae [Gilbert 2006]
- 1,2-bis(4-chlorophenyl)-5-hydroxy-3-oxo-2,3-dihydro-1H-pyrazole-4-carboxylic acid (4-hydroxyphenyl)amide; Candida albicans, Enterococcus faecalis, Escherichia coli, Staphylococcus aureus, Streptococcus pneumoniae [Gilbert 2006]
- 1,2-bis(4-chlorophenyl)-5-hydroxy-3-oxo-2,3-dihydro-1H-pyrazole-4-carboxylic acid (4-methoxyphenyl)amide; Candida albicans, Enterococcus faecalis, Escherichia coli, Staphylococcus aureus, Streptococcus pneumoniae [Gilbert 2006]
- 1,2-bis(4-chlorophenyl)-5-hydroxy-3-oxo-2,3-dihydro-1H-pyrazole-4-carboxylic acid (4-trifluoromethylphenyl)amide; Candida albicans, Enterococcus faecalis, Escherichia coli, Staphylococcus aureus, Streptococcus pneumoniae [Gilbert 2006]
- 1,2-bis(4-chlorophenyl)-5-hydroxy-3-oxo-2,3-dihydro-1H-pyrazole-4-carboxylic acid 2,4-dichlorobenzylamide; Candida albicans, Enterococcus faecalis, Escherichia coli, Staphylococcus aureus, Streptococcus pneumoniae [Gilbert 2006]
- 1,2-bis(4-chlorophenyl)-5-hydroxy-3-oxo-2,3-dihydro-1H-pyrazole-4-carboxylic acid 2-chlorobenzylamide; Candida albicans, Enterococcus faecalis, Escherichia coli, Staphylococcus aureus, Streptococcus pneumoniae [Gilbert 2006]
- 1,2-bis(4-chlorophenyl)-5-hydroxy-3-oxo-2,3-dihydro-1H-pyrazole-4-carboxylic acid 3,4-dichlorobenzylamide; Candida albicans, Enterococcus faecalis, Escherichia coli, Staphylococcus aureus, Streptococcus pneumoniae [Gilbert 2006]
- 1,2-bis(4-chlorophenyl)-5-hydroxy-3-oxo-2,3-dihydro-1H-pyrazole-4-carboxylic acid [1-(4-bromophenyl)ethyl]amide; Candida albicans, Enterococcus faecalis, Escherichia coli, Staphylococcus aureus, Streptococcus pneumoniae [Gilbert 2006]
- 1,2-bis(4-chlorophenyl)-5-hydroxy-3-oxo-2,3-dihydro-1H-pyrazole-4-carboxylic acid [4(3-(dimethylamino)propylcarbamoyl)-phenyl]amide; Candida albicans, Enterococcus faecalis, Escherichia coli, Staphylococcus aureus, Streptococcus pneumoniae [Gilbert 2006]
- 1,2-bis(4-chlorophenyl)-5-hydroxy-3-oxo-2,3-dihydro-1H-pyrazole-4-carboxylic acid cyclohexylamide; Candida albicans, Enterococcus faecalis, Escherichia coli, Staphylococcus aureus, Streptococcus pneumoniae [Gilbert 2006]
- 1,2-bis(4-chlorophenyl)-5-hydroxy-3-oxo-2,3-dihydro-1H-pyrazole-4-carboxylic acid phenethylamide; Candida albicans, Enterococcus faecalis, Escherichia coli, Staphylococcus aureus, Streptococcus pneumoniae [Gilbert 2006]
- 1,2-bis(4-chlorophenyl)-5-hydroxy-4-(4-methoxybenzoyl)-1,2-dihydropyrazol-3-one; Candida albicans, Enterococcus faecalis, Escherichia coli, Staphylococcus aureus, Streptococcus pneumoniae [Gilbert 2006]
- 1,2-bis(4-chlorophenyl)-5-hydroxy-4-(4-trifluoromethoxybenzoyl)-1,2-dihydropyrazol-3-one; Candida albicans, Enterococcus faecalis, Escherichia coli, Staphylococcus aureus, Streptococcus pneumoniae [Gilbert 2006]
- 1,2-bis(4-chlorophenyl)-5-hydroxy-4-(4-trifluoromethylbenzoyl)-1,2-dihydropyrazol-3-one; Candida albicans, Enterococcus faecalis, Escherichia coli, Staphylococcus aureus, Streptococcus pneumoniae [Gilbert 2006]
- 1,2-bis(4-chlorophenyl)-5-hydroxy-4-(thiophene-2-carbonyl)-1,2-dihydropyrazol-3-one; Candida albicans, Enterococcus faecalis, Escherichia coli, Staphylococcus aureus, Streptococcus pneumoniae [Gilbert 2006]
- 1,2-bis(4-chlorophenyl)-5-hydroxy-4-[2-(4-methoxyphenyl)acetyl]-1,2-dihydropyrazol-3-one; Candida albicans, Enterococcus faecalis, Escherichia coli, Staphylococcus aureus, Streptococcus pneumoniae [Gilbert 2006]
- 1,2-bis(4-chlorophenyl)pyrazolidine-3,5-dione; Candida albicans, Enterococcus faecalis, Escherichia coli, Staphylococcus aureus, Streptococcus pneumoniae [Gilbert 2006]
- 1,2-bis(4-fluorophenyl)pyrazolidine-3,5-dione; Candida albicans, Enterococcus faecalis, Escherichia coli, Staphylococcus aureus, Streptococcus pneumoniae [Gilbert 2006]
- 1,2-diphenylpyrazolidine-3,5-dione (slight inhibition); Candida albicans, Enterococcus faecalis, Escherichia coli, Staphylococcus aureus, Streptococcus pneumoniae [Gilbert 2006]
- 3'-NADP+ (noncompetitive with respect to NADPH); Escherichia coli [Dhalla 1995]
- 3-acetylpyridine adenine dinucleotide phosphate (oxidized form, competitive with respect to NADPH); Escherichia coli [Dhalla 1995]
- 4'-[[1,2-bis(4-chlorophenyl)-3,5-dioxopyrazolidin-4-yl]methyl]biphenyl-2-carbonitrile; Mycobacterium tuberculosis [Kumar 2011]
- 4,4-bis[2-(benzyloxy)ethyl]-1,2-bis(4-chlorophenyl)pyrazolidine-3,5-dione; Mycobacterium tuberculosis [Kumar 2011]
- 4-(2-chlorobenzyl)-1,2-bis(4-chlorophenyl)pyrazolidine-3,5-dione; Mycobacterium tuberculosis [Kumar 2011]
- 4-(4-butoxybenzoyl)-1,2-bis(4-chlorophenyl)-5-hydroxy-1,2-dihydropyrazol-3-one; Candida albicans, Enterococcus faecalis, Escherichia coli, Staphylococcus aureus, Streptococcus pneumoniae [Gilbert 2006]
- 4-(4-chlorobenzoyl)1,2-bis(4-chlorophenyl)-5-hydroxy-1,2-dihydropyrazol-3-one; Candida albicans, Enterococcus faecalis, Escherichia coli, Staphylococcus aureus, Streptococcus pneumoniae [Gilbert 2006]
- 4-(biphenylyl-4-carbonyl)-1,2-bis(4-chlorophenyl)-5-hydroxy-1,2-dihydropyrazol-3-one; Candida albicans, Enterococcus faecalis, Escherichia coli, Staphylococcus aureus, Streptococcus pneumoniae [Gilbert 2006]
- 4-[1,2-bis(4-chlorophenyl)-5-hydroxy-3-oxo-2,3-dihydro-1H-pyrazole-4-carbonyl]aminobenzoic acid; Candida albicans, Enterococcus faecalis, Escherichia coli, Staphylococcus aureus, Streptococcus pneumoniae [Gilbert 2006]
- 4-[1,2-bis(4-chlorophenyl)-5-hydroxy-3-oxo-2,3-dihydro-1H-pyrazole-4-carbonyl]aminobenzoic acid ethyl ester; Candida albicans, Enterococcus faecalis, Escherichia coli, Staphylococcus aureus, Streptococcus pneumoniae [Gilbert 2006]
- 4-[2-(benzyloxy)ethyl]-1,2-bis(4-chlorophenyl)-4-methylpyrazolidine-3,5-dione; Mycobacterium tuberculosis [Kumar 2011]
- 4-[2-(benzyloxy)ethyl]-1,2-bis(4-chlorophenyl)pyrazolidine-3,5-dione; Mycobacterium tuberculosis [Kumar 2011]
- 4-[2-(benzylsulfanyl)ethyl]-1,2-bis(4-chlorophenyl)pyrazolidine-3,5-dione; Mycobacterium tuberculosis [Kumar 2011]
- 4-[2-[benzyl(ethyl)amino]ethyl]-1,2-bis(4-chlorophenyl)pyrazolidine-3,5-dione; Mycobacterium tuberculosis [Kumar 2011]
- 4-[3,5-bis(trifluoromethyl)benzyl]-1,2-bis(4-chlorophenyl)pyrazolidine-3,5-dione; Mycobacterium tuberculosis [Kumar 2011]
- 4-benzyl-1,2-bis(4-chlorophenyl)pyrazolidine-3,5-dione; Mycobacterium tuberculosis [Kumar 2011]
- 5-hydroxy-3-oxo-1,2-diphenyl-2,3-dihydro-1H-pyrazole-4-carboxylic acid (4-bromophenyl)amide; Candida albicans, Enterococcus faecalis, Escherichia coli, Staphylococcus aureus, Streptococcus pneumoniae [Gilbert 2006]
- 5-hydroxy-3-oxo-1,2-diphenyl-2,3-dihydro-1H-pyrazole-4-carboxylic acid (4-chlorophenyl)amide; Candida albicans, Enterococcus faecalis, Escherichia coli, Staphylococcus aureus, Streptococcus pneumoniae [Gilbert 2006]
- 5-hydroxy-3-oxo-1,2-diphenyl-2,3-dihydro-1H-pyrazole-4-carboxylic acid phenylamide; Candida albicans, Enterococcus faecalis, Escherichia coli, Staphylococcus aureus, Streptococcus pneumoniae [Gilbert 2006]
- ADP (at high concentration, competitive with respect to NADPH); Escherichia coli [Dhalla 1995]
- ADP-ribose (at high concentration, competitive with respect to NADPH); Escherichia coli [Dhalla 1995]
- Ca2+ (complete inhibition at 10 mM); Mycobacterium tuberculosis [Gautam 2010]
- Cs+; Enterobacter cloacae [Taku 1973]
- guanidine hydrochloride (an exponential decrease in enzymatic activity from 100% to 20% is observed between 0 and 0.05 M, no activity is observed above 0.5 M); Mycobacterium tuberculosis [Gautam 2010]
- Hg2+; Streptococcus pneumoniae [Sylvester 2001]
- iodoacetamide; Enterobacter cloacae [Taku 1970]
- iodoacetate; Escherichia coli [Anwar 1979]
- Li+ (slight, in presence of K+); Enterobacter cloacae [Taku 1973]
- Mg2+ (markedly inhibits stimulatory effect of K+); Enterobacter cloacae [Taku 1973]
- Mn2+ (markedly inhibits stimulatory effect of K+); Enterobacter cloacae [Taku 1973]
- N-ethylmaleimide; Enterobacter cloacae [Taku 1970]
- N-ethylmaleimide (Na+ and K+ provide small but definite protection against inactivation by N-ethylmaleimide); Enterobacter cloacae [Taku 1973]
- Na+ (slight, in presence of K+); Enterobacter cloacae [Taku 1973]
- NADP+ (about 78% inhibition at 0.06 mM); Escherichia coli [Shapiro 2012]
- NADP+ (noncompetitive with respect to NADPH); Escherichia coli [Dhalla 1995]
- NADPH (substrate inhibition at pH 7.0, Ki: 1.6 mM); Escherichia coli [Dhalla 1995]
- nicotinamide 1,N6-ethenoadenine dinucleotide phosphate (oxidized form, noncompetitive with respect to NADPH); Escherichia coli [Dhalla 1995]
- nicotinamide hypoxanthine dinucleotide phosphate (oxidized form, noncompetitive with respect to NADPH); Escherichia coli [Dhalla 1995]
- p-chloromercuribenzoate; Escherichia coli, Enterobacter cloacae [Anwar 1979, Taku 1970]
- Pb2+; Streptococcus pneumoniae [Sylvester 2001]
- thio-NADP+ (about 80% inhibition at 0.06 mM); Escherichia coli [Shapiro 2012]
- thio-NADP+ (noncompetitive with respect to NADPH); Escherichia coli [Dhalla 1995]
- UDP (at high concentration, noncompetitive with respect to NADPH); Escherichia coli [Dhalla 1995]
- UDP-N-acetyl-3-O-(1-carboxyvinyl)-D-glucosamine (substrate inhibition at pH 6, Ki 0.01 mM with 0.15 mM NADPH, weaker at more basic pH); Escherichia coli [Dhalla 1995]
- Urea (no activity at 2.5 M); Mycobacterium tuberculosis [Gautam 2010]
- uridine diphospho-N-acetylglucosamine (at very high concentration, noncompetitive with respect to NADPH); Escherichia coli [Dhalla 1995]
- uridine diphospho-N-acetylmuramic acid (uncompetitive with respect to NADPH); Escherichia coli [Dhalla 1995]

Enzyme: EC 1.3.1.98: UDP-N-acetylmuramate dehydrogenase.
Synonyms: alr5066, EC 1.1.1.158, More, MurB, MurBAb, PA2977, PaMurB, reductase, uridine diphosphoacetylpyruvoylglucosamine, type I UNAGEP reductase, UDP-GlcNAc-enoylpyruvate reductase, UDP-N-acetylenolpyruvoylglucosamine reductase, UDP-N-acetylenolpyruvyl glucosamine reductase, UDP-N-acetylenolpyruvylglucosamine reductase, UDP-N-acetylglucosamine-enoylpyruvate reductase, UDP-N-acetylmuramate dehydrogenase, UNAGEP reductase, uridine diphospho-N-acetylglucosamine-enolpyruvate reductase, uridine-5'-diphospho-N-acetyl-2-amino-2-deoxy-3-O-lactylglucose:NADP-oxidoreductase, VspiD_010100018130
BRENDA pathways: peptidoglycan biosynthesis
KEGG pathways: Amino sugar and nucleotide sugar metabolism; Peptidoglycan biosynthesis
MetaCyc pathways: UDP-N-acetylmuramoyl-pentapeptide biosynthesis I (meso-diaminopimelate containing); UDP-N-acetylmuramoyl-pentapeptide biosynthesis II (lysine-containing); UDP-N-acetylmuramoyl-pentapeptide biosynthesis III (meso-diaminopimelate containing); peptidoglycan recycling I
Protein:
- Escherichia coli, Staphylococcus epidermidis, Candida albicans, Enterococcus faecalis, Enterococcus faecalis GC 2242, Escherichia coli GC 4560 imp, Staphylococcus aureus, Staphylococcus aureus GC 1131, Streptococcus pneumoniae, Streptococcus pneumoniae GC 1894, Mycobacterium tuberculosis, Mycobacterium tuberculosis H37Rv, Verrucomicrobium spinosum, Verrucomicrobium spinosum DSM 4136 [Anwar 1979, Wickus 1973, Mengin-Lecreulx 1985, Mengin-Lecreulx 1983, Dhalla 1995, Benson 1993, Benson 1997a, Benson 1997b, Benson 1994, Gilbert 2006, Gautam 2010, Shapiro 2012, Naqvi 2016]
- NRC 492; Enterobacter cloacae, Enterobacter cloacae NRC 492 [Taku 1970, Taku 1973]
- gene murB; Staphylococcus aureus [Harris 2001]
- strain 0100993; Streptococcus pneumoniae, Streptococcus pneumoniae 100993 [Sylvester 2001]
- B5AFK3; Mycobacterium tuberculosis, Mycobacterium tuberculosis H37Rv [Babajan 2009]
- murB (P61431) (gene murB); Staphylococcus aureus [Nishida 2006]
- murB (P9WJL9); Mycobacterium tuberculosis, Mycobacterium tuberculosis H37Rv [Kumar 2011]
- murB (Q54A20); Staphylococcus aureus [Matsuo 2003]
- murB (Q5SJC8); Thermus caldophilus [Kim 2007]
- murB (Q8YM74) (i.e. Nostoc sp.); Anabaena sp., Anabaena sp. PCC 7120 [Videau 2016]
- murB (Q9HZM7); Pseudomonas aeruginosa [Chen 2013]

References:
[Anwar 1979] Anwar, R.A.; Vlaovic, M. Purification of UDP-N-acetylenolpyruvoylglucosamine reductase from Escherichia coli by affinity chromatography, its subunit structure and the absence of flavin as the prosthetic group (1979), Can. J. Biochem., 57, 188-196.
[Wickus 1973] Wickus, G.G.; Rubenstein, P.A.; Warth, A.D.; Strominger, J.L. Partial purification and some properties of the uridine diphospho-N-acetylglucosamine-enolpyruvate reductase from Staphylococcus epidermidis (1973), J. Bacteriol., 113, 291-294.
[Mengin-Lecreulx 1985] Mengin-Lecreulx, D.; van Heijenoort, J. Effect of growth conditions on peptidoglycan content and cytoplasmic steps of its biosynthesis in Escherichia coli (1985), J. Bacteriol., 163, 208-212.
[Mengin-Lecreulx 1983] Mengin-Lecreulx, D.; Flouret, B.; van Heijenoort, J. Pool levels of UDP N-acetylglucosamine and UDP N-acetylglucosamine-enolpyruvate in Escherichia coli and correlation with peptidoglycan synthesis (1983), J. Bacteriol., 154, 1284-1290.
[Taku 1970] Taku, A.; Gunetileke, K.G.; Anwar, R.A. Biosynthesis of uridine diphospho-N-acetylmuramic acid. 3. Purification and properties of uridine diphospho-N-acetylenolpyruvyl-glucosamine reductase (1970), J. Biol. Chem., 245, 5012-5016.
[Taku 1973] Taku, A.; Anwar, R.A. Biosynthesis of uridine diphospho-N-acetylmuramic acid. IV. Activation of uridine diphospho-N-acetylenolpyruvylglucosamine reductase by monovalent cations (1973), J. Biol. Chem., 248, 4971-4976.
[Dhalla 1995] Dhalla, A.M.; Yanchunas, J.Jr.; Ho, H.T.; Falk, P.J.; Villafranca, J.J.; Robertson, J.G. Steady-state kinetic mechanism of Escherichia coli UDP-N-acetylenolpyruvylglucosamine reductase (1995), Biochemistry, 34, 5390-5402.
[Benson 1993] Benson, T.E.; Marquardt, J.L.; Marquardt, A.C.; Etzkorn, F.A.; Walsh, C.T. Overexpression, purification, and mechanistic study of UDP-N-acetylenolpyruvylglucosamine reductase (1993), Biochemistry, 32, 2024-2030.
[Benson 1997a] Benson, T.E.; Walsh, C.T.; Massey, V. Kinetic characterization of wild-type and S229A mutant MurB: evidence of the role of Ser 229 as a general acid (1997), Biochemistry, 36, 796-805.
[Sylvester 2001] Sylvester, D.R.; Alvarez, E.; Patel, A.; Ratnam, K.; Kallender, H.; Wallis, N.G. Identification and characterization of UDP-N-acetylenolpyruvylglucosamine reductase (MurB) from the gram-positive pathogen Streptococcus pneumoniae (2001), Biochem. J., 355, 431-435.
[Benson 1997b] Benson, T.E.; Walsh, C.T.; Hogle, J.M. X-ray crystal structure of the S299A mutant and wild-type MurB in the presence of the substrate enolpyruvyl-UDP-N-acetylglucosamine at 1.8-A resolution (1997), Biochemistry, 36, 806-811.
[Benson 1994] Benson, T.E.; Walsh, C.T.; Hogle, J.M. Crystallisation and preliminary X-ray crystallographic studies of UDP-N-acetylenolpyruvylglucosamine reductase (1994), Protein Sci., 3, 1125-1127.
[Harris 2001] Harris, M.S.; Herberg, J.T.; Cialdella, J.I.; Martin, J.T., Jr.; Benson, T.E.; Choi, G.H.; Baldwin, E.T. Crystallisation and preliminary X-ray analysis of UDP-N-acetylenolpyruvylglucosamine reductase (MurB) from Staphylococcus aureus (2001), Acta Crystallogr. Sect. D, 57, 1032-1035.
[Matsuo 2003] Matsuo, M.; Kurokawa, K.; Nishida, S.; Li, Y.; Takimura, H.; Kaito, C.; Fukuhara, N.; Maki, H.; Miura, K.; Murakami, K.; Sekimizu, K. Isolation and mutation site determination of the temperature-sensitive murB mutants of Staphylococcus aureus (2003), FEMS Microbiol. Lett., 222, 107-113.
[Nishida 2006] Nishida, S.; Kurokawa, K.; Matsuo, M.; Sakamoto, K.; Ueno, K.; Kita, K.; Sekimizu, K. Identification and characterization of amino acid residues essential for the active site of UDP-N-acetylenolpyruvylglucosamine reductase (MurB) from Staphylococcus aureus (2006), J. Biol. Chem., 281, 1714-1724.
[Gilbert 2006] Gilbert, A.M.; Failli, A.; Shumsky, J.; Yang, Y.; Severin, A.; Singh, G.; Hu, W.; Keeney, D.; Petersen, P.J.; Katz, A.H. Pyrazolidine-3,5-diones and 5-hydroxy-1H-pyrazol-3(2H)-ones, inhibitors of UDP-N-acetylenolpyruvyl glucosamine reductase (2006), J. Med. Chem., 49, 6027-6036.
[Kim 2007] Kim, M.; Cho, M.K.; Song, H.; Kim, D.; Park, B.; Lee, J.H.; Kang, G.B.; Kim, S.H.; Im, Y.J.; Lee, D.; Eom, S.H. Crystal structure of UDP-N-acetylenolpyruvylglucosamine reductase (MurB) from Thermus caldophilus (2007), Proteins, 66, 751-754.
[Babajan 2009] Babajan, B.; Anuradha, C.; Chaitanya, M.; Gowsia, D.; Kumar, C. In silico structural characterization of Mycobacterium tuberculosis H37Rv UDP-N-acetylmuramate dehydrogenase (2009), Int. J. Integr. Biol., 6, 12-16.
[Gautam 2010] Gautam, A.; Shukla, H.; Khan, S.; Rishi, P.; Bhakuni, V.; Tewari, R. Structural and functional features of UDP-N-acetylenolpyruvylglucosamine reductase of Mycobacterium tuberculosis H37Rv (2010), Int. J. Integr. Biol., 10, 66-75.
[Shapiro 2012] Shapiro, A.B.; Livchak, S.; Gao, N.; Whiteaker, J.; Thresher, J.; Jahic, H.; Huang, J.; Gu, R.F. A homogeneous, high-throughput-compatible, fluorescence intensity-based assay for UDP-N-acetylenolpyruvylglucosamine reductase (MurB) with nanomolar product detection (2012), J. Biomol. Screen., 17, 327-338.
[Kumar 2011] Kumar, V.; Saravanan, P.; Arvind, A.; Mohan, C.G. Identification of hotspot regions of MurB oxidoreductase enzyme using homology modeling, molecular dynamics and molecular docking techniques (2011), J. Mol. Model., 17, 939-953.
[Naqvi 2016] Naqvi, K.F.; Patin, D.; Wheatley, M.S.; Savka, M.A.; Dobson, R.C.; Gan, H.M.; Barreteau, H.; Blanot, D.; Mengin-Lecreulx, D.; Hudson, A.O. Identification and partial characterization of a novel UDP-N-acetylenolpyruvoylglucosamine reductase/UDP-N-acetylmuramate L-alanine ligase fusion enzyme from Verrucomicrobium spinosum DSM 4136(T) (2016), Front. Microbiol., 7, 362 .
[Videau 2016] Videau, P.; Rivers, O.S.; Ushijima, B.; Oshiro, R.T.; Kim, M.J.; Philmus, B.; Cozy, L.M. Mutation of the murC and murB genes impairs heterocyst differentiation in Anabaena sp. strain PCC 7120 (2016), J. Bacteriol., 198, 1196-1206 .
[Chen 2013] Chen, M.W.; Lohkamp, B.; Schnell, R.; Lescar, J.; Schneider, G. Substrate channel flexibility in Pseudomonas aeruginosa MurB accommodates Two distinct substrates (2013), PLoS ONE, 8, e66936 .